LGALS7 (Homo sapiens): relations recorded in Comparative Toxicogenomics Database
Gene-to-gene relations here were derived automatically, often by joining two papers through a shared chemical. They need not mean that one gene acts on the other.

LGALS7 has its expression controlled by ESR1 [PMID 20884965]; INS [PMID 28628672].
LGALS7 is affected by 3-isobutyl-1-methyl-7H-xanthine [PMID 28628672]; 5-fluorouracil [PMID 15352031]; 7,12-dimethyltetraphene [PMID 21527772]; Arsenic [PMID 25304211, 32525701]; CGP 52608 [PMID 28238834]; N-nitrosodiethylamine [PMID 21527772]; actinomycin D [PMID 21527772]; aflatoxin B1 [PMID 21527772, 21641981, 22100608]; benzo[a]pyrene [PMID 27901495]; bis(2-chloroethyl) sulfide [PMID 18342354]; bisphenol A [PMID 22574217, 25181051, 28628672]; cyclophosphamide [PMID 21527772]; dexamethasone [PMID 28628672]; etoposide [PMID 21527772]; genistein [PMID 20884965]; indometacin [PMID 28628672]; ivermectin [PMID 32959892]; silicon dioxide [PMID 25895662]; sodium arsenate [PMID 12727804].
LGALS7 is in a complex with RORA.